tryptamine-4,5-dione
Homo sapiens, Comparative Toxicogenomics Database, MeSH C060213

Interactions in context:
- [tryptamine-4,5-dione co-treated with Serotonin] affects the metabolism of and binds to GAPDH protein (PMID 23009681)
